Pathway: osmoregulated periplasmic glucan (OPG) biosynthesis
Organism: Shigella flexneri serotype 5b (strain 8401)

Class: Glycan metabolism

Member: Glucans biosynthesis protein C, gene mdoC (SFV_1059), UniProt Q0T5Z5, EC 2.1.-.-
  Location: Cell membrane; Multi-pass membrane protein
  Function: Necessary for the succinyl substitution of periplasmic glucans. Could catalyze the transfer of succinyl residues from the cytoplasmic side of the membrane to the nascent glucan backbones on the periplasmic side of the membrane.
  Evidence for the pathway: by sequence model
